Organism: Homo sapiens
Source: UniProt family, subfamily

Members (8):
1. GJB1, GJB2, GJB3, GJB4, GJB5, GJB6, GJB7, GJE1

Category: Beta-type (group I)